Vitamin B6 metabolism in Synechocystis sp. PCC 6803
Subsystem of iSynCJ816, a genome-scale metabolic model of Synechocystis sp. PCC 6803. It holds 1 reaction and 1 gene.
The model file names no subsystems; reactions are grouped by the subsystem or pathway that their identifiers have in BiGG, VMH, KEGG or MetaCyc, so a group may be only a fragment of its pathway.

1. Pyridoxine oxidase (PYDXNO), EC 1.1.3.12, 1.4.3.5
   O2 + Pyridoxine => Hydrogen peroxide + Pyridoxal  (cytosol)
   Genes: pdxH [SGL_RS10830]